Relations of Homo sapiens 3-hydroxyanthranilate in Recon X, through Pathway Commons
Pathway Commons derived these pairs by rule from the database's reactions. Any PMIDs belong to those reactions, and may not test the pair.

3-hydroxyanthranilate is produced from 3-hydroxy-L-kynurenine [PMID 9180257].
3-hydroxyanthranilate is used to produce cis,cis-2-amino-3-(3-oxoprop-1-enyl)but-2-enedioate [PMID 7514594].